1-deoxy-D-xylulose 5-phosphate biosynthesis in Brucella melitensis biotype 2 (strain ATCC 23457)

Class: Metabolic intermediate biosynthesis

Sub-pathway: 1-deoxy-D-xylulose 5-phosphate from D-glyceraldehyde 3-phosphate and pyruvate
Step 1 of 1: 1-deoxy-D-xylulose-5-phosphate synthase, gene dxs (BMEA_A0469), UniProt C0RHE3, EC 2.2.1.7
  D-glyceraldehyde 3-phosphate + pyruvate + H(+) = 1-deoxy-D-xylulose 5-phosphate + CO2 [RHEA:12605]
  Cofactors: Mg(2+), thiamine diphosphate
  Function: Catalyzes the acyloin condensation reaction between C atoms 2 and 3 of pyruvate and glyceraldehyde 3-phosphate to yield 1-deoxy-D-xylulose-5-phosphate (DXP).
  Evidence for the pathway: by sequence model
